Regulator: CGP-42112A
Type: chemical
Organism: Homo sapiens
Identifier: CHEBI:147302

Targets:
CGP-42112A (chemical) down-regulates the activity of AGTR2 by chemical inhibition. PMID 32278693